Curated chemical-gene interactions, Comparative Toxicogenomics Database
Organism: Danio rerio

Interactions in context:
- the compound binds to and results in increased activity of ESR2B protein (PMID 33049310)

Compound: pyridaben (MeSH C428725)
